Aluminum Compounds
Danio rerio, Comparative Toxicogenomics Database, MeSH D017607

Aluminum Compounds affects the expression of mRNA:
- gng5 (PMID 21910207)
